Indole Alkaloid Biosynthesis

ModelSEED biochemistry holds 113 reactions in this class.

Broader classes: Alkaloid Biosynthesis; Nitrogen-Containing Secondary Compound Biosynthesis; Secondary Metabolite Biosynthesis

Narrower classes: Terpenoid Alkaloid Biosynthesis

Pathways whose reactions all fall in this class (11):
- acetylaszonalenin biosynthesis (3 reactions)
- ajmaline and sarpagine biosynthesis (31 reactions)
- beta-carboline biosynthesis (8 reactions)
- chanoclavine I aldehyde biosynthesis (5 reactions)
- ergotamine biosynthesis (11 reactions)
- fumigaclavine biosynthesis (8 reactions)
- gramine biosynthesis (3 reactions)
- secologanin and strictosidine biosynthesis (21 reactions)
- superpathway of ergotamine biosynthesis (16 reactions)
- terrequinone A biosynthesis (7 reactions)
- vindoline and vinblastine biosynthesis (19 reactions)